Organism: Nostoc punctiforme (strain ATCC 29133 / PCC 73102)

Sub-pathway: AMP from adenine
Step 1 of 1: Adenine phosphoribosyltransferase, gene apt (Npun_R0884), UniProt B2IU50, EC 2.4.2.7
  AMP + diphosphate = 5-phospho-alpha-D-ribose 1-diphosphate + adenine [RHEA:16609]
  Location: Cytoplasm
  Function: Catalyzes a salvage reaction resulting in the formation of AMP, that is energically less costly than de novo synthesis.
  Evidence for the pathway: by sequence model

Pathway: AMP biosynthesis via salvage pathway (purine metabolism) in Nostoc punctiforme (strain ATCC 29133 / PCC 73102).
